A KEGG ortholog group

Functional classification
KEGG Orthology (KO) > Brite Hierarchies > Protein families: genetic information processing > Transcription factors
Transcription factors > Eukaryotic type > Other transcription factors > GRAS

The ortholog described above: scarecrow-like transcription factor PAT
KEGG ortholog K27748
Symbol: PAT

Genes in model organisms
Arabidopsis thaliana (thale cress): SCL1, SCL5, SCL21, SCL13, PAT1, SCL8
Oryza sativa japonica (Japanese rice): 4324850, 4330327, 4331920, 4336759, CIGR1, CIGR2, 4348466

References
Bolle C et al. PAT1, a new member of the GRAS family, is involved in phytochrome A signal transduction. Genes Dev 14:1269-78 (2000) doi:10.1101/gad.14.10.1269
Day RB et al. Two rice GRAS family genes responsive to N -acetylchitooligosaccharide elicitor are induced by phytoactive gibberellins: evidence for cross-talk between elicitor  and gibberellin signaling in rice cells. Plant Mol Biol 54:261-72 (2004) doi:10.1023/B:PLAN.0000028792.72343.ee
Cenci A and Rouard M. Evolutionary Analyses of GRAS Transcription Factors in Angiosperms. Front Plant Sci 8:273 (2017) doi:10.3389/fpls.2017.00273
